Pathway: L-arginine biosynthesis
Organism: Cytophaga hutchinsonii (strain ATCC 33406 / DSM 1761 / CIP 103989 / NBRC 15051 / NCIMB 9469 / D465)

Class: Amino-acid biosynthesis

Sub-pathway: N(2)-acetyl-L-ornithine from L-glutamate
Step 2 of 4: Acetylglutamate kinase, gene argB (CHU_3086), UniProt Q11QI8, EC 2.7.2.8
  N-acetyl-L-glutamate + ATP = N-acetyl-L-glutamyl 5-phosphate + ADP [RHEA:14629]
  Location: Cytoplasm
  Evidence for the pathway: by sequence model
